AZD1208
Type: synthetic organic

Targets:
Pim-1 proto-oncogene, serine/threonine kinase [PIM1] (inhibitor, inhibition; pKi 10.8; human; PMID 24900629)
Pim-2 proto-oncogene, serine/threonine kinase [PIM2] (inhibitor, inhibition; pKi 9.8; human; PMID 24900629)
Pim-3 proto-oncogene, serine/threonine kinase [PIM3] (inhibitor, inhibition; pKi 9.6; human; PMID 24900629)